Curated chemical-gene interactions, Comparative Toxicogenomics Database
Organism: Rattus norvegicus

The compound results in decreased expression of mRNA:
- Amotl1, Bfar, C1qa, C1qb, C1qc, Cdv3, Clec4a3, Csf1r, Ctsl, Dysf, Eif3c, Emcn, Fcgr3a, Flt1, Gng11, Hsp90aa1, Icam2, Kdr, Lcp1, Mfhas1, Nedd4, Nqo1, Nrp1, Nus1, Pld4, Rab6a, Tek, Tmem204, Tollip, Txnrd1 (PMID 20521778)

The compound results in increased expression of mRNA:
- Amotl1, Bfar, C1qa, C1qb, C1qc, Cdv3, Clec4a3, Csf1r, Ctsl, Eif3c, Fcgr3a, Hsp90aa1, Icam2, Kdr, Lcp1, Mfhas1, Nedd4, Nqo1, Nrp1, Nus1, Pld4, Rab6a, Tmem204, Tollip, Txnrd1 (PMID 20521778)

Compound: Aza Compounds (MeSH D001372)
